Pathway figure: Complement–T-cell axis in age-related macular degeneration (AMD) pathogenesis
Paper: Adaptive immune crosstalk and complement dysregulation in the aging retina. Ting-Yi Lin, et al. Tzu Chi Med J. 2026;38(2). PMC13167081, F2
Candidate Homo sapiens genes, from OCR of the figure and alias matching: RPE, CFH, IL22

Caption: The Complement–T-cell axis in age-related macular degeneration (AMD) pathogenesis. Drusen accumulation activates both classical and alternative complement pathways, generating the anaphylatoxins C3a and C5a. C5a recruits γδ T cells and CD4+ T cells to the choroid and retina, promoting secretion of interleukin (IL)-17 and IL-22. IL-17 consistently disrupts Retinal pigment epithelial (RPE) tight-junction proteins, increases outer blood-retinal barrier permeability, and contributes to choroidal neovascularization (CNV). IL-22, classically associated with epithelial protection and tissue repair, demonstrates context-dependent behavior: In a cytokine-rich or complement-activated microenvironment – particularly when co-expressed with IL-17 or driven by C5a – it can shift toward a proinflammatory and pro-angiogenic phenotype, enhancing RPE stress and vascular endothelial growth factor production. Dysregulated complement activity, impaired CFH function, and the IL-17/IL-22 axis converge to promote chronic para-inflammation, microglial overactivation, and CNV formation in AMD (Created with BioRender.). IL: Interleukin, CNV: Choroidal neovascularization, RPE: Retinal pigment epithelial
